Organism: Homo sapiens

Regulation collected from pathway and interaction resources:
1. MAPK1 (Mitogen-activated protein kinase 1) acts on [this gene product] [PhosphoSite; PMID 27293988, 30972179]
2. SP1 (Transcription factor Sp1) activates [this gene product] [SPIKE; PMID 18353772]
3. KLF1 (Krueppel-like factor 1) induces transcription of [this gene product] [ExTRI, NTNU.Curated, SIGNOR; PMID 18687676]
4. KLF3 (Krueppel-like factor 3) activates (majority of sources) or inhibits [this gene product] [ExTRI, NTNU.Curated, SIGNOR; PMID 18687676]
5. SP1 (Transcription factor Sp1) induces transcription of [this gene product] [ARACNe-GTEx, DoRothEA-A, ExTRI, HTRI, HTRIdb, NTNU.Curated, TRRUST, DoRothEA confidence A; PMID 18353772]
6. hsa-miR-135a targets the mRNA of [this gene product] [miRTarBase; PMID 26235874]
7. Phosphorylation at Ser48 by MAPK1 [PhosphoSite]

Intercellular roles and location: intracellular

Target: KLF8
Identifier: O95600
Protein name: Krueppel-like factor 8